# 5'-methylthioadenosine phosphorylase (MEU1, UniProt Q07938)

Organism: Saccharomyces cerevisiae S288C
EC: 2.4.2.28

## Function
Catalyzes the reversible phosphorylation of S-methyl-5'-thioadenosine (MTA) to adenine and 5-methylthioribose-1-phosphate. Involved in the breakdown of MTA, a major by-product of polyamine biosynthesis. Responsible for the first step in the methionine salvage pathway after MTA has been generated from S-adenosylmethionine. Has broad substrate specificity with 6-aminopurine nucleosides as preferred substrates. Seems to be implicated in the regulation of the expression of the ADH2 gene.

## Reactions catalysed
Phosphate + 5'-S-methyl-5'-thioadenosine => 5-Methylthioribose 1-phosphate + Adenine